Caption: A potential role for PRC in orchestrating a balance between cell cycle entry and the inflammatory response to metabolic stress. (Panel A) Under normal conditions (green pathway), PRC protein levels are transiently upregulated during entry to the cell cycle. This coincides with the normal initiation of cell growth or as a response to serum stimulation of quiescent fibroblasts. In this capacity PRC is thought to activate genes encoding the respiratory chain and other growth-related functions through interactions with its target transcription factors. Alternatively, PRC protein levels can be induced in response to severe metabolic stress (red pathway) brought about by nutrient starvation or chemical uncoupling. This is associated with the activation of an antioxidant-sensitive inflammatory/stress program possibly leading to abnormal proliferation or cell death. Genes from this program have been associated with the tumor microenvironment and with cellular senescence. (Panel B) Evidence for elevated PRC protein levels in some solid tumors. A commercial immunoblot from DNA Technologies containing protein samples from several different tumors and the adjacent normal tissue was probed with affinity-purified rabbit anti-PRC antibody or rabbit anti-Tfam. The results show a robust PRC signal in breast, lung and liver tumors compared to modest expression in the surrounding normal tissue. Surprisingly, the PRC signal from breast tumor migrated at a higher molecular mass. The Tfam control was expressed at much reduced levels in several tumor samples compared to the surrounding tissue possibly reflecting the decreased mitochondrial mass associated with the glycolytic nature of many tumors.
Paper: Nucleus-encoded regulators of mitochondrial function: integration of respiratory chain expression, nutrient sensing and metabolic stress. Richard C. Scarpulla. Biochim Biophys Acta. ;1819(9-10):1088-1097. PMC3306451, F3
Pathway figure: Potential role for PRC in orchestrating a balance between cell cycle entry and the inflammatory response to metabolic stress
